EC 1.5.1.43: carboxynorspermidine synthase (BRENDA)
Reaction: carboxynorspermidine + H2O + NADP+ = L-aspartate 4-semialdehyde + propane-1,3-diamine + NADPH + H+
Class: Oxidoreductases > Acting on the CH-NH group of donors > With NAD+ or NADP+ as acceptor
Synonyms: ASA-DAP Schiff base reductase, Atu4170, C-NSPD synthase, CANSDH, carboxy(nor)spermidine dehydrogenase, carboxynorspermidine dehydrogenase, carboxynorspermidine synthase, carboxyspermidine dehydrogenase, CASDH, VC1624
BRENDA pathways: polyamine pathway
KEGG pathways: Arginine and proline metabolism
MetaCyc pathways: norspermidine biosynthesis; spermidine biosynthesis II

Protein:
- Vibrio cholerae serotype O1, Rhizobium leguminosarum, Vibrio alginolyticus, Vibrio alginolyticus ATCC 17749, Campylobacter jejuni [Lee 2009, Shaw 2010, Nakao 1991, Hanfrey 2011]
- Atu4170 (A9CG66); Agrobacterium tumefaciens, Agrobacterium tumefaciens C58 / ATCC 33970, Agrobacterium fabrum, Agrobacterium fabrum C58 [Kim 2016, Wang 2016]

Natural substrates and products:
- L-aspartate 4-semialdehyde + propane-1,3-diamine + NADPH + H+ -> carboxynorspermidine + H2O + NADP+; Agrobacterium tumefaciens, Agrobacterium tumefaciens C58 / ATCC 33970 [Kim 2016, Wang 2016]
- L-aspartate 4-semialdehyde + propane-1,3-diamine + NADPH + H+ -> carboxynorspermidine + H2O + NADP+ (the enzyme is involved in polyamine biosynthesis pathway); Agrobacterium fabrum, Agrobacterium fabrum C58 [Wang 2016]
- L-aspartate 4-semialdehyde + putrescine + NADPH + H+ -> carboxyspermidine + H2O + NADP+; Agrobacterium tumefaciens, Agrobacterium tumefaciens C58 / ATCC 33970 [Kim 2016, Wang 2016]

Substrates and products:
- does not react with ethylenediamine, cadaverine and D-aspartate 4-semialdehyde; Vibrio alginolyticus, Vibrio alginolyticus ATCC 17749 [Nakao 1991]
- carboxynorspermidine + H2O + NADP+ -> L-aspartate 4-semialdehyde + propane-1,3-diamine + NADPH + H+; Vibrio cholerae serotype O1, Vibrio cholerae serotype O1 El Tor, Rhizobium leguminosarum [Lee 2009, Shaw 2010]
- carboxyspermidine + H2O + NADP+ -> L-aspartate 4-semialdehyde + putrescine + NADPH + H+; Vibrio cholerae serotype O1, Vibrio cholerae serotype O1 El Tor, Rhizobium leguminosarum [Lee 2009, Shaw 2010]
- L-aspartate 4-semialdehyde + propane-1,3-diamine + NADH + H+ -> carboxynorspermidine + H2O + NAD+ (NADH is a much poorer cofactor than NADPH); Vibrio alginolyticus [Nakao 1991]
- L-aspartate 4-semialdehyde + propane-1,3-diamine + NADPH + H+ -> carboxynorspermidine + H2O + NADP+; Vibrio alginolyticus, Agrobacterium fabrum, Agrobacterium fabrum C58 [Nakao 1991, Wang 2016]
- L-aspartate 4-semialdehyde + putrescine + NADPH + H+ -> carboxyspermidine + H2O + NADP+; Campylobacter jejuni [Hanfrey 2011]
- L-aspartate 4-semialdehyde + putrescine + NADPH + H+ -> carboxyspermidine + H2O + NADP+ (7% activity with putrescine compared to propane-1,3-diamine); Vibrio alginolyticus [Nakao 1991]

Cofactors:
- NADH (NADH is a much poorer cofactor than NADPH); Vibrio alginolyticus [Nakao 1991]
- NADPH; Vibrio alginolyticus, Campylobacter jejuni, Agrobacterium tumefaciens [Nakao 1991, Hanfrey 2011, Kim 2016, Wang 2016]

Metals and ions:
- Ca2+, Mg2+, Fe3+, Fe2+, Cu+, Cu2+, Mn2+, Zn2+, Na+ and K+ at 1 M have no effect on enzyme activity; Vibrio alginolyticus [Nakao 1991]

Activators (+):
- EDTA (1 mM) shows no significant stimulatory effect on enzyme activity; Vibrio alginolyticus [Nakao 1991]
- dithiothreitol (about 14fold increase of activity at 20 mM. Without addition of dithiothreitol to the assay mixture, only 7% of the maximum activity is detected in the purified enzyme); Vibrio alginolyticus [Nakao 1991]

Inhibitors (-):
- EDTA (1 mM) shows no significant inhibitory effect on enzyme activity; NAD+, ATP and SPD are not inhibitory at 5 mM; Vibrio alginolyticus [Nakao 1991]
- iodoacetamide (24% inhibition at 5 mM); Vibrio alginolyticus [Nakao 1991]
- N-ethylmaleimide (83% inhibition at 5 mM); Vibrio alginolyticus [Nakao 1991]

KM:
- 1.51 mM for NADPH (at pH 7.5 and 37°C); Vibrio alginolyticus [Nakao 1991]
- 2.97 mM for NADH (at pH 7.5 and 37°C); Vibrio alginolyticus [Nakao 1991]

Specific activity:
- 0.0167 µmol/min/mg (crude enzyme, at pH 7.5 and 37°C); Vibrio alginolyticus [Nakao 1991]
- 31 µmol/min/mg (after 1856fold purification, at pH 7.5 and 37°C); Vibrio alginolyticus [Nakao 1991]

Function:
- malfunction (accumulation of the precursor putrescine in the CASDH mutant The mutant accumulates homospermidine, which requires a homospermidine synthase (hss) homologue. Agrobacterium tumefaciens mutants with diminished levels of the polyamine spermidine are stimulated for biofilm formation, and exogenous provision of spermidine decreases biofilm formation. Spermidine is also essential for Agrobacterium tumefaciens growth, but the related polyamine norspermidine exogenously rescues growth and does not diminish biofilm formation, the growth requirement and biofilm control are separable. Exogenous spermidine and norspermidine restore prototrophic growth for CASDH and CASDC mutants, but only spermidine inhibits biofilm formation. CASDH and CASDC mutants accumulate homospermidine via a homospermidine synthase homologue); Agrobacterium tumefaciens [Wang 2016]
- malfunction (deletion of the enzyme leads to a 50-60% reduction in growth rate of planktonic cells and severely reduced biofilm formation); Vibrio cholerae serotype O1 [Lee 2009]
- malfunction (exogenous spermidine and norspermidine restore prototrophic growth for DELTA(CASDH) carboxynorspermidine synthase and DELTA(CASDC) carboxynorspermidine decarboxylase mutants); Agrobacterium fabrum [Wang 2016]
- malfunction (the DELTACASDH (Atu4170) mutant strain accumulates putrescine and homospermidine but lacks spermidine. The DELTA4170 strain contains endogenously produced putrescine and homospermidine, but there is no growth of this strain in the absence of exogenously supplied polyamines. Homospermidine biosynthesis is induced only after spermidine depletion. The DELTACASDH strain grows well in medium with added exogenous N8-acetylspermidine); Agrobacterium tumefaciens [Kim 2016]
- metabolism (in an alternative pathway (alternate to the pathway via S-adenosyl-L-methionine), putrescine is first converted into carboxyspermidine with the precursor L-aspartate beta-semialdehyde by the enzyme carboxyspermidine dehydrogenase (CASDH), and then carboxyspermidine is converted to spermidine by carboxyspermidine decarboxylase (CASDC). Spermidine is an essential metabolite in Agrobacterium tumefaciens and is synthesized from putrescine via the stepwise actions of carboxyspermidine dehydrogenase (CASDH) and carboxyspermidine decarboxylase (CASDC)); Agrobacterium tumefaciens [Wang 2016]
- metabolism (when spermidine levels are pharmacologically decreased, synthesis of spermine from spermidine is induced via the same biosynthetic enzymes, carboxyspermidine dehydrogenase and carboxyspermidine decarboxylase that produce spermidine from putrescine. Spermidine represses spermine biosynthesis, but when spermidine levels decrease, it is then converted by carboxyspermidine dehydrogenase and decarboxylase enzymes to spermine, which is resistant to retroconversion and constitutes a sequestered pool of protected 1,3-diaminopropane modules required for growth. Polyamine biosynthesis in Agrobacterium tumefaciens strain C58, overview); Agrobacterium tumefaciens [Kim 2016]
- physiological function (spermidine is an essential metabolite in Agrobacterium tumefaciens and is synthesized from putrescine via the stepwise actions of carboxyspermidine dehydrogenase (CASDH) and carboxyspermidine decarboxylase (CASDC). Spermidine is essential for Agrobacterium tumefaciens growth, growth requirement and biofilm control are separable. Polyamine control of biofilm formation appears to function via effects on the cellular second messenger cyclic diguanylate monophosphate, regulating the transition from a freeliving to a surface-attached lifestyle); Agrobacterium tumefaciens [Wang 2016]
- physiological function (when spermidine levels are pharmacologically decreased, synthesis of spermine from spermidine is induced via the same biosynthetic enzymes, carboxyspermidine dehydrogenase and carboxyspermidine decarboxylase that produce spermidine from putrescine. Essential role of a terminal 1,3-diaminopropane moiety in growth of Agrobacterium tumefaciens); Agrobacterium tumefaciens [Kim 2016]

Expression:
- down-regulated (when Vibrio alginolyticus is grown in the presence of 5 mM norspermidine, the specific activity of the enzyme is reduced by about 70%); Vibrio alginolyticus [Nakao 1991]

Variants:
- transposon mutagenesis of Agrobacterium tumefaciens strain C58 to knockdown enzyme CASDH performed with the mariner minitransposon Himar1, phenotype, overview. In-frame CASDH and CASDC gene deletion mutants have severe growth defects in minimal medium but are rescued in this respect by exogenous addition of exogenous polyamines that supply the 1,3-diaminopropane group, including spermidine. The severe growth defect of the CASDH and CASDC mutants also manifested itself as a severe biofilm deficiency; Agrobacterium tumefaciens [Wang 2016]

Subunits:
- homodimer (2 * 45100, SDS-PAGE); Vibrio alginolyticus [Nakao 1991]

Molecular weight:
- 45100 Da (2 * 45100, SDS-PAGE); Vibrio alginolyticus [Nakao 1991]
- 93500 Da (gel filtration); Vibrio alginolyticus [Nakao 1991]

pH optimum:
- 7.3-7.5; Vibrio alginolyticus [Nakao 1991]

pH range:
- 6.3-8 (85% and 18% of the maximum activity are observed at pH 8.0 and 6.3, respectively); Vibrio alginolyticus [Nakao 1991]

Temperature optimum:
- 37 °C; Vibrio alginolyticus [Nakao 1991]

Temperature range:
- 30-50 °C (78% and 59% of the maximum activity remain at 30°C and 45°C, respectively, but no activity is observed above 50°C); Vibrio alginolyticus [Nakao 1991]

pI:
- 4.2-4.3 (isoelectric focusing); Vibrio alginolyticus [Nakao 1991]

pH stability:
- 6.5 (the enzyme is unstable in buffers of pH below 6.5. At pH 6.5, 50% loss of activity is observed within 12 h at 4°C); Vibrio alginolyticus [Nakao 1991]

Storage:
- 4°C, in 20 mM Tris/HCl, pH 7.5, containing 1 mM dithiothreitol and 0.02% (v/v) NaN3, 1 week, 15% loss of activity; Vibrio alginolyticus [Nakao 1991]

Cloning:
- expressed in Escherichia coli; Vibrio cholerae serotype O1 [Lee 2009]
- gene Atu4170, DNA and amino acid sequence determination and analysis of wild-type enzyme mutant genes and enzymes, respectively; Agrobacterium tumefaciens [Wang 2016]

Purification:
- ammonium sulfate precipitation, Blue Sepharose CL-6B column chromatography, DEAE-Sepharose column chromatography, and hydroxyapatite column chromatography; Vibrio alginolyticus [Nakao 1991]

Names used:
- ASA-DAP Schiff base reductase; Vibrio alginolyticus [Nakao 1991]
- Atu4170; Agrobacterium tumefaciens [Kim 2016, Wang 2016]
- C-NSPD synthase; Vibrio alginolyticus [Nakao 1991]
- CANSDH; Vibrio cholerae serotype O1, Rhizobium leguminosarum [Lee 2009, Shaw 2010]
- carboxy(nor)spermidine dehydrogenase; Rhizobium leguminosarum [Shaw 2010]
- carboxynorspermidine dehydrogenase; Vibrio cholerae serotype O1 [Lee 2009]
- carboxynorspermidine synthase; Vibrio alginolyticus [Nakao 1991]
- carboxyspermidine dehydrogenase; Rhizobium leguminosarum, Campylobacter jejuni, Agrobacterium tumefaciens [Shaw 2010, Hanfrey 2011, Kim 2016, Wang 2016]
- CASDH; Campylobacter jejuni, Agrobacterium tumefaciens, Agrobacterium fabrum [Hanfrey 2011, Kim 2016, Wang 2016]
- VC1624; Vibrio cholerae serotype O1 [Lee 2009]

References:
[Lee 2009] Lee, J.; Sperandio, V.; Frantz, D.E.; Longgood, J.; Camilli, A.; Phillips, M.A.; Michael, A.J. An alternative polyamine biosynthetic pathway is widespread in bacteria and essential for biofilm formation in Vibrio cholerae (2009), J. Biol. Chem., 284, 9899-9907.
[Shaw 2010] Shaw, F.L.; Elliott, K.A.; Kinch, L.N.; Fuell, C.; Phillips, M.A.; Michael, A.J. Evolution and multifarious horizontal transfer of an alternative biosynthetic pathway for the alternative polyamine sym-homospermidine (2010), J. Biol. Chem., 285, 14711-14723.
[Nakao 1991] Nakao, H.; Shinoda, S.; Yamamoto, S. Purification and some properties of carboxynorspermidine synthase participating in a novel biosynthetic pathway for norspermidine inVibrio alginolyticus (1991), J. Gen. Microbiol., 137, 1737-1742.
[Hanfrey 2011] Hanfrey, C.C.; Pearson, B.M.; Hazeldine, S.; Lee, J.; Gaskin, D.J.; Woster, P.M.; Phillips, M.A.; Michael, A.J. Alternative spermidine biosynthetic route is critical for growth of Campylobacter jejuni and is the dominant polyamine pathway in human gut microbiota (2011), J. Biol. Chem., 286, 43301-43312.
[Kim 2016] Kim, S.H.; Wang, Y.; Khomutov, M.; Khomutov, A.; Fuqua, C.; Michael, A.J. The essential role of spermidine in growth of Agrobacterium tumefaciens is determined by the 1,3-diaminopropane moiety (2016), ACS Chem. Biol., 11, 491-499 .
[Wang 2016] Wang, Y.; Kim, S.H.; Natarajan, R.; Heindl, J.E.; Bruger, E.L.; Waters, C.M.; Michael, A.J.; Fuqua, C. Spermidine inversely influences surface interactions and planktonic growth in Agrobacterium tumefaciens (2016), J. Bacteriol., 198, 2682-2691 .